Regulon: hrcA regulon
Species: Corynebacterium glutamicum ATCC 13032
Database: CoryneRegNet 7
Regulator gene: cg2516

Repressed targets (4):
- groEL (cg3011): site cttgcactcacaccccttgagtgctag and ttagcactcaactaatcagagtgccaa, experimental + predicted, PMID 15231814, 19202085, 19270092
Operon starting at cg0690
  - groES (cg0690): site ttagcaccctcaacagttgagtgctgg and ctggcactctcgggggtagagtgccaa, experimental + predicted, PMID 15231814, 19202085, 19270092
  - groEL (cg0691): experimental + predicted, PMID 15231814, 19202085, 19270092
- cg1553: site attgcacttactttttgatagtgctat, experimental, PMID 19270092
